MNXR169358: reaction in the MetaNetX namespace

Reaction: (5R,6S)-5,6-epoxi-capsanthin = all-trans-violaxanthin
Mass and charge balanced.
Compounds:
- (5R,6S)-5,6-epoxi-capsanthin (MNXM730438; chebi:91165), C40H56O4, charge 0, SMILES CC(/C=C/C=C(C)/C=C/C(=O)[C@]1(C)C[C@@H](O)CC1(C)C)=C\C=C\C=C(C)\C=C\C=C(C)\C=C\[C@@]12O[C@]1(C)C[C@@H](O)CC2(C)C
- all-trans-violaxanthin (MNXM738452; chebi:35288), C40H56O4, charge 0, SMILES CC(/C=C/C=C(C)/C=C/[C@@]12O[C@]1(C)C[C@@H](O)CC2(C)C)=C\C=C\C=C(C)\C=C\C=C(C)\C=C\[C@@]12O[C@]1(C)C[C@@H](O)CC2(C)C

The same reaction in each source database:
- Rhea 49320: all-trans-violaxanthin = (5R,6S)-5,6-epoxi-capsanthin
